# Zfp13 (zinc finger protein 13)

Organism: Mus musculus
Source: TRRUST v2
Content: regulatory links found by sentence-based text mining and checked by hand

Targets, direction not stated (1):
- Mpv17l (Mpv17 transgene, kidney disease mutant-like): PMID 20231359
